MNXR155929: Isotbsinol 13S c Demand reaction

Reaction: (13S)-edaxadiene [side 1] = (13S)-edaxadiene [side 2]
Mass and charge balanced. Transport between compartments.
Compounds:
- (13S)-edaxadiene (MNXM1093254; biggM:isotbsinol_13S)

The same reaction in each source database:
- BiGG DM_isotbsinol_13S_c (Isotbsinol 13S c Demand reaction): (13S)-edaxadiene [model boundary] = (13S)-edaxadiene [cytosol]
